Published model iMO1056: Nicotinate and nicotinamide metabolism
Organism: Pseudomonas aeruginosa PAO1
1 reaction and 2 genes.
The model file names no subsystems; reactions are grouped by the subsystem or pathway that their identifiers have in BiGG, VMH, KEGG or MetaCyc, so a group may be only a fragment of its pathway.

reaction | equation | compartment | EC | gene rule | PMID
NAPRTase | H+ + Nicotinate + 5-Phospho-alpha-D-ribose 1-diphosphate => Nicotinate D-ribonucleotide + Diphosphate | cytosol | 2.4.2.11 | pncB1 or pncB2 | -

Genes: pncB1, pncB2